Reactions of EC class 1.1.9 outside named pathways (BKMS-react)

1. Primary alcohol + 2 Oxidized azurin <=> Aldehyde + 2 Reduced azurin + 2 H+
   enzyme: alcohol dehydrogenase (azurin) (EC 1.1.9.1)
   note: natural substrates, generic
   ids: MetaCyc RXN-11335
2. a primary alcohol + azurin = an aldehyde + reduced azurin
   enzyme: alcohol dehydrogenase (azurin) (EC 1.1.9.1)
   note: natural substrates, generic
   ids: BRENDA BR49234